Reaction: H2O + Succinyl-Arg-Arg-Ile-Ile-Lys-Ala-Ser-Glu-Pro-Pro-NH2 <-> Ser-Glu-Pro-Pro-NH2 + Succinyl-Arg-Arg-Ile-Ile-Lys-Ala- (SABIO-RK)

Human herpesvirus 6: Serine endopeptidases (EC 3.4.21).
  - H2O + Succinyl-Arg-Arg-Ile-Ile-Lys-Ala-Ser-Glu-Pro-Pro-NH2 => Ser-Glu-Pro-Pro-NH2 + Succinyl-Arg-Arg-Ile-Ile-Lys-Ala-; recombinant; pH 8.5, 21 °C; Km(Succinyl-Arg-Arg-Ile-Ile-Lys-Ala-Ser-Glu-Pro-Pro-NH2) 0.0042 M, kcat/Km(Succinyl-Arg-Arg-Ile-Ile-Lys-Ala-Ser-Glu-Pro-Pro-NH2) 6.667 M^-1 s^-1, kcat 0.025 s^-1